# APOBR
Organism: Homo sapiens
Identifier: Q0VD83
Protein name: Apolipoprotein B receptor

Regulation collected from pathway and interaction resources:
1. Signalling regulators without a cited paper, each acts on APOBR: APOB [CellChatDB, CellPhoneDB]
2. PPARA (Peroxisome proliferator-activated receptor alpha) represses transcription of APOBR [RegNetwork, TRED, TRRUST, DoRothEA confidence A; PMID 12700342]
3. PPARG (Peroxisome proliferator-activated receptor gamma) represses transcription of APOBR [HOCOMOCO, TRRUST, DoRothEA confidence A; PMID 12700342]

Intercellular roles and location: intracellular, plasma membrane, receptor, transmembrane